Reaction catalysed:
- a 1-O-alkyl-sn-glycero-3-phosphoethanolamine + H2O = a 1-O-alkyl-sn-glycero-3-phosphate + ethanolamine + H(+)
Rhea reactions: a 1-O-alkyl-sn-glycero-3-phosphoethanolamine + H2O = a 1-O-alkyl-sn-glycero-3-phosphate + ethanolamine + H(+) (RHEA:15965); a 1-O-(1Z-alkenyl)-sn-glycero-3-phosphoethanolamine + H2O = a 1-O-(1Z-alkenyl)-sn-glycero-3-phosphate + ethanolamine + H(+) (RHEA:36203)
Cofactors recorded on its proteins: Zn(2+) (4), Ca(2+) (4)

Swiss-Prot proteins (4 in 4 organisms):
- Bos taurus (Bovine): ENPP2 (A1A4K5)
- Homo sapiens (Human): ENPP2 (Q13822)
- Mus musculus (Mouse): Enpp2 (Q9R1E6)
- Rattus norvegicus (Rat): Enpp2 (Q64610)

This is EC 3.1.4.39, alkylglycerophosphoethanolamine phosphodiesterase.
Other names: lysophospholipase D
Class: Hydrolases (EC 3.-.-.-) > Acting on ester bonds (EC 3.1.-.-) > Phosphoric diester hydrolases (EC 3.1.4.-)
Comments:
- Also acts on acyl and choline analogs.
